Type: protein
Organism: Homo sapiens

Curated causal relations that act on it:
- ATR (Serine/threonine-protein kinase ATR) up-regulates [this protein] by phosphorylation.
  Evidence (PMID 21070963; Homo sapiens): Together these data strongly support the conclusion that mec1 directly targets the s/tq sites in mcm4 and [this protein], although it is formally possible that mec1 and mrc1 activate a different s/tq-directed kinase to target mcm4 and [this protein].

Regulated entity: MCM6
Identifier: Q14566
Protein name: DNA replication licensing factor MCM6